Ortholog: E3 ubiquitin-protein ligase RNF31
KEGG ortholog K11974
Symbol: RNF31, HOIP
EC: 2.3.2.31

[Pathways]
  Necroptosis (map04217)
  NOD-like receptor signaling pathway (map04621)
  Shigellosis (map05131)

[Diseases]
  Disorders of innate immunity (H02525)

[Functional classification]
  KEGG Orthology (KO) > Brite Hierarchies > Protein families: genetic information processing > Ubiquitin system
  Enzymes > 2. Transferases > 2.3  Acyltransferases > 2.3.2  Aminoacyltransferases > 2.3.2.31  RBR-type E3 ubiquitin transferase
  Ubiquitin system > Ubiquitin ligases (E3) > Single Ring-finger type E3 > RBR proteins
  Ubiquitin system > Ubiquitin ligases (E3) > Multi subunit type E3 > LUBAC complex

[Genes in model organisms]
  Homo sapiens (human): RNF31
  Mus musculus (house mouse): Rnf31
  Drosophila melanogaster (fruit fly): LUBEL
  Rattus norvegicus (rat): Rnf31
  Danio rerio (zebrafish): rnf31, si:dkey-181m9.8

[References]
  Ehrlund A et al. E3 ubiquitin ligase RNF31 cooperates with DAX-1 in transcriptional repression of steroidogenesis. Mol Cell Biol 29:2230-42 (2009) doi:10.1128/MCB.00743-08
  Smit JJ et al. The E3 ligase HOIP specifies linear ubiquitin chain assembly through its RING-IBR-RING domain and the unique LDD extension. EMBO J 31:3833-44 (2012) doi:10.1038/emboj.2012.217
  Kirisako T et al. A ubiquitin ligase complex assembles linear polyubiquitin chains. EMBO J 25:4877-87 (2006) doi:10.1038/sj.emboj.7601360
